SynGO synapse annotation of Gria1
Organism: Rattus norvegicus
Type: Gene Ontology causal activity model
Rationale: GluR1 measured with western blot in presynaptic synaptosome fractions. 8/9/2017 Pim - Experiments involve quantification of plasma membrane/surface levels of receptors via biotinylation assay. - Based on the known transmembrane topology of the protein, the "integral component of ... membrane" term was chosen.. Experimental description: Slices 400 lm thick were prepared from cortex and hippocampi of adult Wistar rats

Annotated activities:
1. activity of Gria1 [PMID 16903873]
   occurs in: presynaptic membrane (part of cerebral cortex) [PMID 16903873]

Gene products: Gria1